Cytoplasm (part 1 of 2)
Organism: Homo sapiens
Source: UniProt keyword, keyword

Members (5770):
113, A1CF, AAAS, AACS, AAGAB, AAMDC, AAMP, AANAT, AARS1, AARSD1, AASDHPPT, AATK, ABCA7, ABCB1, ABCB4, ABCE1, ABCF1, ABHD14A, ABHD14B, ABHD5, ABHD8, ABI1, ABI2, ABI3, ABL1, ABL2, ABLIM1, ABLIM2, ABLIM3, ABRA, ABRAXAS2, ABTB1, ACACA, ACAT2, ACBD6, ACE, ACE2, ACLY, ACO1, ACOT1, ACOT11, ACOT12, ACOT13, ACOT6, ACOT7, ACOT7L, ACP1, ACP3, ACSBG1, ACSBG2
ACSS2, ACTA1, ACTA2, ACTB, ACTBL2, ACTC1, ACTG1, ACTG2, ACTL7A, ACTL7B, ACTL8, ACTL9, ACTMAP, ACTN1, ACTN2, ACTN4, ACTR10, ACTR1A, ACTR1B, ACTR2, ACTR3, ACTR3B, ACTR5, ACTR6, ACTRT1, ACTRT2, ACTRT3, ACY1, ACY3, ADA, ADAD2, ADAM10, ADAP1, ADAP2, ADAR, ADCY1, ADCY10, ADCY2, ADCY3, ADCY4, ADD1, ADD2, ADD3, ADH1A, ADH1B, ADH1C, ADH4, ADH5, ADH6, ADH7
ADI1, ADK, ADPRHL1, ADPRS, ADRA1A, ADRA1B, ADRM1, ADSS1, ADSS2, AEBP1, AFAP1, AFAP1L1, AFAP1L2, AFG2A, AFG2B, AFMID, AFTPH, AGAP1, AGAP2, AGAP3, AGBL1, AGBL2, AGBL3, AGBL4, AGBL5, AGGF1, AGL, AGO1, AGO2, AGO3, AGO4, AGTPBP1, AHCTF1, AHCY, AHCYL1, AHCYL2, AHI1, AHR, AHRR, AHSA1, AHSP, AICDA, AIF1, AIF1L, AIFM1, AIFM2, AIM2, AIMP1, AIMP2, AIP
AIPL1, AIRE, AIRIM, AJUBA, AK1, AK5, AK6, AK7, AK8, AK9, AKAP10, AKAP11, AKAP12, AKAP13, AKAP14, AKAP7, AKAP8, AKAP8L, AKAP9, AKIRIN2, AKNA, AKR1A1, AKR1B1, AKR1B15, AKR1C1, AKR1C2, AKR1C3, AKR1C4, AKR1C8, AKR1D1, AKR1E2, AKR7A2, AKR7A3, AKT1, AKT1S1, AKT2, AKT3, AKTIP, ALAD, ALDH1A1, ALDH1A2, ALDH1A3, ALDH1L1, ALDH3A1, ALDH7A1, ALDH8A1, ALDH9A1, ALDOA, ALDOB, ALKBH3
ALKBH4, ALKBH6, ALKBH8, ALMS1, ALOX12, ALOX12B, ALOX15, ALOX15B, ALOX5, ALOXE3, ALPK1, ALS2CL, ALYREF, AMBP, AMBRA1, AMER1, AMOTL2, AMPH, ANAPC11, ANAPC16, ANAPC5, ANAPC7, ANG, ANK1, ANK2, ANK3, ANKFY1, ANKHD1, ANKLE1, ANKRA2, ANKRD16, ANKRD17, ANKRD2, ANKRD28, ANKRD33, ANKRD34B, ANKRD37, ANKRD45, ANKRD53, ANKRD54, ANKRD9, ANKS1A, ANKS1B, ANKS3, ANKS6, ANKZF1, ANLN, ANO7, ANP32A, ANP32B
ANP32E, ANXA1, ANXA11, ANXA6, AOC2, AOPEP, AOX1, AP1G1, AP3D1, AP5M1, AP5S1, AP5Z1, APAF1, APBA1, APBA3, APBB1, APBB1IP, APBB3, APC, APC2, APEH, APEX1, APEX2, API5, APIP, APLF, APLP1, APOB, APOBEC1, APOBEC3A, APOBEC3C, APOBEC3D, APOBEC3F, APOBEC3G, APOBEC3H, APOL2, APOL3, APOL5, APOL6, APP, APPBP2, APPL1, APPL2, APRT, APTX, AR, ARAP1, ARAP2, ARAP3, ARB2A
ARC, ARCN1, ARF3, ARF5, ARF6, ARFGAP1, ARFGAP2, ARFGAP3, ARFGEF1, ARFGEF2, ARFGEF3, ARG1, ARHGAP1, ARHGAP10, ARHGAP15, ARHGAP17, ARHGAP18, ARHGAP21, ARHGAP22, ARHGAP24, ARHGAP26, ARHGAP27, ARHGAP32, ARHGAP35, ARHGAP4, ARHGAP45, ARHGAP5, ARHGAP6, ARHGDIA, ARHGDIB, ARHGDIG, ARHGEF1, ARHGEF10L, ARHGEF11, ARHGEF12, ARHGEF16, ARHGEF18, ARHGEF2, ARHGEF25, ARHGEF28, ARHGEF3, ARHGEF4, ARHGEF40, ARHGEF5, ARHGEF7, ARHGEF9, ARID3A, ARID4B, ARIH1, ARIH2
ARL13B, ARL14EP, ARL16, ARL2, ARL2BP, ARL3, ARL4A, ARL4C, ARL4D, ARL6, ARL6IP5, ARL8A, ARL8B, ARMC1, ARMC5, ARMC8, ARMC9, ARMCX3, ARMH3, ARMS2, ARPC1A, ARPC1B, ARPC2, ARPC3, ARPC4, ARPC5, ARPC5L, ARPP19, ARPP21, ARRB1, ARRB2, ARRDC3, ARVCF, AS3MT, ASAH1, ASAP1, ASAP2, ASAP3, ASB1, ASB10, ASB2, ASB3, ASB4, ASB6, ASB8, ASCC3, ASDURF, ASF1B, ASIC3, ASPA
ASPM, ASPSCR1, ASRGL1, ASS1, ASTL, ASTN2, ASZ1, ATAT1, ATCAY, ATE1, ATF2, ATF4, ATF5, ATF7, ATG10, ATG101, ATG12, ATG13, ATG14, ATG16L1, ATG16L2, ATG3, ATG4A, ATG4B, ATG4C, ATG4D, ATG5, ATG7, ATIC, ATM, ATN1, ATOH8, ATP6V1A, ATP6V1B2, ATP6V1D, ATP7A, ATP7B, ATXN1, ATXN10, ATXN2, ATXN2L, ATXN7, ATXN7L3B, ATXN8OS, AUNIP, AURKA, AURKB, AURKC, AUTS2, AVIL
AXDND1, AXIN1, AXIN2, AZI2, AZIN2, B3GNTL1, B9D1, B9D2, BAALC, BAAT, BABAM1, BABAM2, BACH2, BAD, BAG1, BAG3, BAG4, BAG6, BAIAP2, BAIAP2L1, BAIAP3, BANF1, BANF2, BANP, BAP1, BARGIN, BATF, BAX, BBIP1, BBLN, BBOF1, BBOX1, BBS1, BBS2, BBS4, BBS5, BBS7, BBS9, BCAR1, BCAR3, BCAS1, BCAS3, BCAS4, BCAT1, BCCIP, BCDIN3D, BCL10, BCL11A, BCL2, BCL2A1
BCL2L1, BCL2L10, BCL2L14, BCL3, BCLAF1, BCO1, BDH2, BECN1, BECN2, BEGAIN, BEX1, BEX2, BEX3, BEX4, BEX5, BFSP1, BFSP2, BHLHA9, BHLHE40, BHMT, BICC1, BICD2, BICDL1, BID, BIN1, BIN2, BIN3, BIRC2, BIRC3, BIRC5, BIRC6, BIRC7, BIRC8, BIVM, BLCAP, BLID, BLMH, BLNK, BLOC1S1, BLOC1S2, BLOC1S3, BLOC1S4, BLOC1S6, BLTP3B, BLVRA, BLVRB, BLZF1, BMAL1, BMI1, BMX
BNC1, BNIP2, BOD1, BOD1L2, BOK, BOLA2, BOLL, BPIFB3, BPIFB4, BPTF, BRAF, BRAP, BRAT1, BRCA1, BRCA2, BRCC3, BRI3, BRINP1, BRIP1, BRK1, BRMS1, BRPF1, BRSK1, BRSK2, BRWD1, BSN, BSPRY, BST2, BTBD1, BTBD10, BTBD2, BTBD3, BTBD6, BTF3, BTK, BTRC, BUB1B, BUD23, BYSL, BZW2, C10orf90, C11orf21, C11orf54, C11orf96, C11orf97, C12orf57, C19orf12, C1D, C1QBP, C1orf198
C20orf203, C2CD3, C2CD5, C3orf22, C4orf46, C6orf89, C8orf17, C9orf50, C9orf72, CA1, CA2, CA3, CA7, CAB39, CABCOCO1, CABLES1, CABP1, CABP2, CABP4, CABP5, CABP7, CABS1, CABYR, CACNA1G, CACNB3, CACTIN, CACYBP, CAD, CADPS2, CALCOCO1, CALCOCO2, CALD1, CALM1, CALM2, CALM3, CALML6, CALN1, CALR, CAMK1, CAMK1D, CAMK1G, CAMK2B, CAMK2N2, CAMK4, CAMKK1, CAMKK2, CAMKMT, CAMSAP1, CAMSAP2, CAMSAP3
CAMTA1, CAND1, CAPG, CAPN1, CAPN2, CAPN3, CAPN6, CAPN8, CAPNS1, CAPNS2, CAPRIN1, CAPRIN2, CAPS, CAPSL, CAPZA1, CAPZA3, CAPZB, CARD10, CARD11, CARD14, CARD17P, CARD8, CARD9, CARHSP1, CARM1, CARMIL1, CARMIL2, CARMIL3, CARNMT1, CARS1, CASC3, CASK, CASKIN1, CASKIN2, CASP1, CASP14, CASP3, CASP4, CASP6, CASP7, CASP8, CASP8AP2, CASS4, CASTOR1, CASTOR2, CATIP, CAV2, CAVIN1, CAVIN2, CAVIN3
CAVIN4, CBL, CBLB, CBLL1, CBLL2, CBR1, CBR3, CBS, CBY1, CC2D1A, CC2D2A, CCAR1, CCAR2, CCDC102B, CCDC112, CCDC116, CCDC117, CCDC120, CCDC124, CCDC125, CCDC13, CCDC134, CCDC14, CCDC141, CCDC146, CCDC15, CCDC172, CCDC18, CCDC181, CCDC22, CCDC28B, CCDC38, CCDC39, CCDC40, CCDC42, CCDC50, CCDC57, CCDC6, CCDC61, CCDC62, CCDC65, CCDC66, CCDC68, CCDC69, CCDC78, CCDC8, CCDC81, CCDC85B, CCDC88A, CCDC88B
CCDC88C, CCDC89, CCDC92, CCHCR1, CCIN, CCM2, CCN3, CCNA2, CCNB1, CCND1, CCND2, CCND3, CCNDBP1, CCNF, CCNG2, CCNO, CCNT2, CCP110, CCS, CCSAP, CCSER2, CCT2, CCT3, CCT4, CCT5, CCT6A, CCT6B, CCT7, CCT8, CCT8L1P, CCT8L2, CD2AP, CD2BP2, CD302, CD5L, CDADC1, CDAN1, CDC123, CDC14A, CDC16, CDC20, CDC20B, CDC25B, CDC27, CDC34, CDC37, CDC37L1, CDC42, CDC42BPA, CDC42BPB
CDC42BPG, CDC42EP1, CDC42EP2, CDC42EP3, CDC42EP4, CDC42EP5, CDC42SE1, CDC42SE2, CDC5L, CDC6, CDCA3, CDCA5, CDCA7, CDCA7L, CDCA8, CDH1, CDH13, CDH5, CDIN1, CDK1, CDK10, CDK11A, CDK11B, CDK14, CDK16, CDK19, CDK2, CDK20, CDK2AP2, CDK4, CDK5, CDK5R1, CDK5RAP2, CDK5RAP3, CDK6, CDK7, CDK9, CDKL1, CDKL2, CDKL3, CDKL4, CDKL5, CDKN1A, CDKN1B, CDKN2A, CDKN2B, CDKN2D, CDKN3, CDV3, CEBPB
CEFIP, CELF1, CELF2, CELF3, CELF4, CELF5, CELF6, CEMIP, CEMP1, CENATAC, CENPE, CENPF, CENPM, CENPU, CENPV, CEP104, CEP112, CEP120, CEP126, CEP128, CEP131, CEP135, CEP152, CEP162, CEP164, CEP170, CEP170B, CEP19, CEP192, CEP20, CEP250, CEP290, CEP295, CEP350, CEP41, CEP43, CEP44, CEP55, CEP57, CEP57L1, CEP63, CEP68, CEP70, CEP72, CEP76, CEP78, CEP83, CEP85, CEP85L, CEP89
CEP95, CEP97, CERK, CERKL, CERT1, CES1, CETN1, CETN2, CETN3, CFAP100, CFAP107, CFAP119, CFAP126, CFAP141, CFAP144, CFAP144P1, CFAP157, CFAP161, CFAP184, CFAP20, CFAP206, CFAP210, CFAP221, CFAP251, CFAP263, CFAP276, CFAP298, CFAP299, CFAP300, CFAP36, CFAP410, CFAP418, CFAP43, CFAP44, CFAP45, CFAP46, CFAP47, CFAP52, CFAP53, CFAP54, CFAP57, CFAP58, CFAP61, CFAP65, CFAP68, CFAP70, CFAP73, CFAP74, CFAP77, CFAP90
CFAP91, CFAP95, CFAP96, CFL1, CFL2, CGAS, CHAC1, CHAC2, CHAF1B, CHAMP1, CHCHD3, CHCT1, CHD1, CHD3, CHD4, CHD9, CHEK1, CHERP, CHI3L1, CHIA, CHKA, CHM, CHML, CHMP1A, CHMP1B, CHMP2B, CHMP3, CHMP4B, CHMP4C, CHMP5, CHMP7, CHODL, CHP1, CHP2, CHPF, CHRDL2, CHUK, CIAO1, CIAO2A, CIAO2B, CIAPIN1, CIB1, CIB2, CIBAR1, CIBAR2, CILK1, CIMAP1A, CIMAP3, CIMIP2A, CIMIP2B
CIMIP2C, CIMIP3, CIP2A, CIPC, CIR1, CIRBP, CIT, CITED1, CITED4, CKAP2, CKAP2L, CKAP4, CKAP5, CKB, CKM, CLASP1, CLASP2, CLC, CLEC11A, CLEC7A, CLIC1, CLIC2, CLIC3, CLIC4, CLIC5, CLIC6, CLINT1, CLIP1, CLIP2, CLIP3, CLK3, CLLU1, CLNK, CLNS1A, CLOCK, CLTA, CLTC, CLU, CLUH, CLXN, CMAHP, CMBL, CMIP, CMPK1, CMTM8, CMTR2, CMYA5, CNBD2, CNBP, CNDP2
CNEP1R1, CNFN, CNKSR1, CNKSR2, CNKSR3, CNOT1, CNOT10, CNOT11, CNOT2, CNOT3, CNOT4, CNOT6, CNOT6L, CNOT7, CNOT8, CNOT9, CNTD1, CNTF, CNTLN, CNTRL, CNTROB, COASY, COBL, COG4, COG5, COL21A1, COL22A1, COLEC10, COMMD1, COMMD10, COMMD2, COMMD3, COMMD4, COMMD5, COMMD6, COMMD8, COMT, COP1, COPA, COPB1, COPB2, COPE, COPG1, COPG2, COPS2, COPS3, COPS4, COPS5, COPS6, COPS7A
COPS7B, COPS8, COPS9, COPZ1, COPZ2, COQ8B, CORO1A, CORO1B, CORO1C, CORO2B, CORO7, COTL1, COX17, COX19, CPAP, CPEB1, CPEB2, CPEB3, CPEB4, CPLANE2, CPLX1, CPLX2, CPNE1, CPNE2, CPNE3, CPNE6, CPNE7, CPPED1, CPSF6, CPSF7, CPTP, CR1L, CRABP1, CRABP2, CRACD, CRACR2A, CRADD, CRB2, CRBN, CREB3, CREBBP, CREM, CRIP3, CRIPT, CRK, CRLF3, CRMP1, CRNN, CROCC, CRPPA
CRTC1, CRTC2, CRTC3, CRY1, CRY2, CRYAA, CRYAB, CRYL1, CRYM, CRYZ, CSAG1, CSDC2, CSDE1, CSE1L, CSK, CSNK1A1, CSNK1A1L, CSNK1D, CSNK1E, CSNK1G1, CSNK1G2, CSNK1G3, CSNK2A2, CSPP1, CSRP3, CST7, CSTA, CSTB, CSTPP1, CT55, CTAG1B, CTBP1, CTCFL, CTDP1, CTH, CTIF, CTNNA1, CTNNA2, CTNNA3, CTNNAL1, CTNNB1, CTNNBIP1, CTNNBL1, CTNND1, CTPS1, CTSG, CTTN, CTTNBP2, CTTNBP2NL, CTU1
CTU2, CUEDC2, CUL3, CUL4B, CUL7, CUL9, CUTC, CXXC4, CXXC5, CYB5A, CYB5D1, CYB5R3, CYFIP1, CYFIP2, CYGB, CYLC1, CYLC2, CYLD, CYP1A1, CYP2D7, CYREN, CYS1, CYTH1, CYTH2, CYTH3, CYTIP, DAAM1, DAB1, DAB2, DAB2IP, DACT1, DAG1, DAO, DAOA, DAPK1, DAPK2, DAPK3, DAPP1, DARS1, DAW1, DAXX, DAZ1, DAZ2, DAZ3, DAZ4, DAZAP1, DAZAP2, DAZL, DBN1, DBNL
DCAF1, DCAF12, DCAF4L1, DCAF7, DCAF8, DCANP1, DCDC1, DCDC2, DCDC2C, DCLK2, DCLK3, DCLRE1B, DCP1A, DCP1B, DCP2, DCPS, DCTN1, DCTN2, DCTN3, DCTN4, DCTN5, DCTN6, DCTPP1, DCUN1D1, DCUN1D2, DCUN1D3, DCUN1D5, DCX, DDAH2, DDB1, DDHD1, DDHD2, DDI2, DDIAS, DDIT3, DDIT4, DDIT4L, DDN, DDO, DDT, DDTL, DDX1, DDX10, DDX11, DDX17, DDX19A, DDX19B, DDX20, DDX21, DDX24
DDX25, DDX39A, DDX39B, DDX3X, DDX3Y, DDX4, DDX41, DDX42, DDX5, DDX50, DDX59, DDX6, DDX60, DEAF1, DEDD, DEF6, DELE1, DENND1B, DENND1C, DENND2A, DENND2B, DENND2D, DENND3, DENND4C, DENND6A, DENND6B, DENR, DEPDC5, DEPP1, DERA, DES, DESI1, DESI2, DEUP1, DFFA, DFFB, DGAT2, DGKA, DGKB, DGKD, DGKE, DGKG, DGKH, DGKI, DGKQ, DGKZ, DHFR, DHX16, DHX29, DHX30
DHX33, DHX36, DHX37, DHX58, DHX9, DIABLO, DIAPH1, DIAPH2, DIAPH3, DICER1, DIDO1, DIS3, DIS3L, DIS3L2, DISC1, DIXDC1, DKC1, DLC1, DLEC1, DLG1, DLG4, DLG5, DLGAP5, DLK1, DLX3, DMAP1, DMD, DMP1, DMPK, DMTN, DMWD, DNAAF1, DNAAF10, DNAAF11, DNAAF19, DNAAF2, DNAAF3, DNAAF4, DNAAF5, DNAAF6, DNAAF8, DNAH1, DNAH10, DNAH11, DNAH12, DNAH14, DNAH17, DNAH2, DNAH3, DNAH5
DNAH6, DNAH7, DNAH8, DNAH9, DNAI1, DNAI2, DNAI3, DNAI4, DNAI7, DNAJA1, DNAJA3, DNAJB1, DNAJB2, DNAJB4, DNAJB6, DNAJC12, DNAJC17, DNAJC2, DNAJC21, DNAJC24, DNAJC5, DNAJC7, DNAJC9, DNAL1, DNAL4, DNALI1, DNASE1L2, DND1, DNM1L, DNM2, DNM3, DNMBP, DNMT3A, DNPEP, DNPH1, DOC2B, DOCK1, DOCK10, DOCK2, DOCK3, DOCK4, DOCK5, DOCK6, DOCK8, DOK1, DOK3, DPF1, DPF2, DPH1, DPH3
DPP3, DPP8, DPP9, DPPA3, DPPA5, DPYD, DPYSL2, DPYSL3, DPYSL4, DPYSL5, DRC1, DRC12, DRC3, DRC7, DRG1, DRG2, DROSHA, DSC3, DSG1, DSG2, DSG3, DSP, DST, DSTYK, DTD1, DTD2, DTL, DTNA, DTNB, DTNBP1, DTWD2, DTX1, DTX2, DTX3, DTX3L, DTX4, DUS1L, DUS2, DUSP10, DUSP12, DUSP13A, DUSP15, DUSP16, DUSP18, DUSP21, DUSP22, DUSP23, DUSP26, DUSP29, DUSP3
DUSP6, DUSP7, DUSP8, DUSP9, DUX4, DUX4L9, DVL1, DVL1P1, DVL2, DVL3, DYDC1, DYM, DYNC1H1, DYNC1I1, DYNC1I2, DYNC1LI1, DYNC1LI2, DYNC2H1, DYNC2I1, DYNC2I2, DYNC2LI1, DYNLL1, DYNLL2, DYNLRB1, DYNLRB2, DYNLT1, DYNLT2, DYNLT2B, DYNLT3, DYNLT4, DYRK2, DYRK3, DYRK4, DZANK1, DZIP1, DZIP1L, DZIP3, E4F1, EAPP, ECD, ECHDC1, ECPAS, ECRG4, ECSCR, ECSIT, ECT2, EDARADD, EDC3, EDC4, EDF1
EEA1, EEF1A1, EEF1A1P5, EEF1AKMT1, EEF1AKMT2, EEF1AKMT3, EEF1E1, EEF2, EEF2KMT, EEFSEC, EEIG1, EFCAB2, EFCAB6, EFCAB9, EFHB, EFHC1, EFHC2, EFR3A, EFR3B, EGLN1, EGLN3, EGR1, EHBP1, EHD2, EI24, EID1, EID3, EIF1, EIF1AX, EIF1AY, EIF2AK2, EIF2AK4, EIF2B1, EIF2B2, EIF2B3, EIF2B4, EIF2B5, EIF2D, EIF2S1, EIF2S2, EIF2S3, EIF3A, EIF3B, EIF3C, EIF3CL, EIF3D, EIF3E, EIF3F, EIF3G, EIF3H
EIF3I, EIF3J, EIF3K, EIF3L, EIF3M, EIF4A1, EIF4A3, EIF4E, EIF4E2, EIF4EBP1, EIF4EBP2, EIF4EBP3, EIF4ENIF1, EIF4G1, EIF4H, EIF5, EIF5A, EIF5A2, EIF5AL1, EIF5B, EIF6, ELAC1, ELAVL1, ELAVL4, ELF3, ELMO1, ELMO2, ELMO3, ELMOD3, ELP1, ELP2, ELP3, ELP4, ELP5, ELP6, EML1, EML2, EML3, EML4, EML5, EML6, EMP2, EMX1, ENAH, ENC1, ENDOV, ENGASE, ENKD1, ENKUR, ENO1
ENO2, ENO3, ENOPH1, ENSA, ENTR1, EP300, EPB41, EPB41L1, EPB41L2, EPB41L3, EPB41L4A, EPB41L4B, EPB41L5, EPB42, EPC1, EPG5, EPHX2, EPM2A, EPN1, EPN2, EPN3, EPPK1, EPRS1, EPS15, EPS8, EPS8L1, EPS8L2, EPS8L3, ERBB2, ERC1, ERC2, ERCC1, ERCC2, ERCC6L2, ERG, ERGIC2, ERI1, ERICH3, ERMAP, ERMN, ERRFI1, ERVK-16, ERVK-19, ERVK-21, ERVK-25, ERVK-6, ERVK-8, ERVK-9, ESD, ESPL1
ESPN, ESR1, ESRRA, ESRRB, ESX1, ETF1, ETFBKMT, ETHE1, ETNK1, ETS1, EVC, EVC2, EVI5, EVL, EVPL, EWSR1, EXD1, EXO5, EXOC1, EXOC3, EXOC4, EXOC5, EXOC6, EXOC7, EXOC8, EXOSC1, EXOSC10, EXOSC2, EXOSC3, EXOSC4, EXOSC5, EXOSC6, EXOSC7, EXOSC8, EXOSC9, EYA1, EYA2, EYA3, EYA4, EYS, EZHIP, EZR, F13A1, F8A3, FAAH, FABP1, FABP2, FABP3, FABP4, FABP5
FABP6, FABP7, FABP9, FADD, FAF2, FAHD1, FAIM, FAM107A, FAM110A, FAM110B, FAM110C, FAM111A, FAM114A1, FAM120A, FAM161A, FAM168B, FAM184A, FAM193B, FAM210A, FAM220A, FAM234B, FAM47E, FAM72A, FAM81A, FAM83A, FAM83B, FAM83C, FAM83D, FAM83E, FAM83G, FAM83H, FAM89B, FAM98B, FAM9B, FANCA, FANCC, FANCG, FANCI, FANCL, FANK1, FAP, FARP1, FARSA, FARSB, FASN, FAU, FAXDC2, FBF1, FBLIM1, FBP2
FBXL13, FBXL14, FBXL15, FBXL17, FBXL19, FBXL20, FBXL21P, FBXL22, FBXL3, FBXL4, FBXL5, FBXL7, FBXO10, FBXO2, FBXO22, FBXO31, FBXO32, FBXO38, FBXO4, FBXO40, FBXO5, FBXO6, FBXO7, FBXO9, FBXW11, FBXW5, FBXW7, FBXW8, FCGR2C, FCHSD1, FCHSD2, FCRLA, FCRLB, FDPS, FEM1A, FEM1B, FER, FERMT1, FERMT2, FERRY3, FES, FEZ1, FGD1, FGD2, FGD3, FGD4, FGD5, FGD6, FGF1, FGF13
FGFR1, FGFR1OP2, FGR, FH, FHIT, FHL1, FHL2, FHL3, FHOD1, FHOD3, FIGN, FIGNL1, FIGNL2, FILIP1, FILIP1L, FIRRM, FIZ1, FKBP15, FKBP1A, FKBP1B, FKBP4, FKBP5, FKBP6, FKRP, FKTN, FLACC1, FLAD1, FLCN, FLG2, FLII, FLNA, FLNB, FLNC, FLRT1, FLT1, FLT4, FMN1, FMN2, FMNL1, FMNL2, FMNL3, FMR1, FNBP1, FNBP1L, FNIP1, FNIP2, FOCAD, FOLH1, FOLH1B, FOS
FOXA2, FOXK1, FOXK2, FOXO1, FOXO3, FOXO3B, FOXO4, FOXO6, FOXP3, FOXR1, FPGS, FPGT, FRAT1, FRG1, FRK, FRMD4A, FRMD4B, FRMD6, FRMD8, FRMPD1, FRMPD2, FRY, FSCN1, FSCN2, FSCN3, FSD1, FSD2, FTCD, FTH1, FTL, FTO, FTSJ1, FUZ, FXN, FXR1, FXR2, FYB1, FYN, FZR1, G2E3, G3BP1, G3BP2, G6PD, GAB2, GABARAP, GABARAPL1, GABARAPL3, GAD2, GAK, GALM
GAN, GAP43, GAPDH, GAPDHS, GARRE1, GARS1, GAS2, GAS2L1, GAS2L2, GAS2L3, GAS7, GAS8, GATM, GBA3, GBF1, GBP1, GBP2, GBP3, GBP4, GBP5, GCA, GCC1, GCC2, GCH1, GCHFR, GCK, GCKR, GCN1, GCSAM, GDAP1, GDF3, GDI1, GDI2, GDPD1, GDPD2, GDPD3, GDPD5, GDPGP1, GEMIN2, GEMIN4, GEMIN5, GEMIN6, GEMIN7, GEMIN8, GET3, GET4, GFAP, GFER, GGNBP1, GGPS1
GGT2P, GID8, GIMAP4, GIMAP6, GIMAP7, GIMAP8, GINS4, GIPC1, GIPC2, GIT1, GK, GK2, GK3, GK5, GLB1, GLE1, GLG1, GLI1, GLI2, GLI3, GLIS2, GLRB, GLRX, GLRX3, GLS, GLTP, GLUL, GLYCTK, GMEB1, GMEB2, GMNN, GMPPA, GMPPB, GMPS, GNA11, GNA12, GNA13, GNAI1, GNAI2, GNAI3, GNAT3, GNB1L, GNB2, GNE, GNMT, GNPDA1, GNPDA2, GOLGA2, GOLGA3, GOLGA4
GOPC, GORAB, GOT1, GOT1L1, GPATCH3, GPBP1, GPCPD1, GPD1, GPD1L, GPER1, GPHN, GPI, GPN1, GPR88, GPRASP1, GPRASP3, GPS1, GPS2, GPSM1, GPSM2, GPSM3, GPT, GPX1, GPX2, GPX4, GRAP2, GRB10, GRB14, GRB2, GRB7, GRIN2B, GRIP1, GRIP2, GRK2, GRK4, GRK5, GRSF1, GSDMA, GSDMB, GSDMC, GSDMD, GSDME, GSK3B, GSKIP, GSN, GSPT2, GSR, GSTA1, GSTA2, GSTA3
GSTA4, GSTA5, GSTCD, GSTM1, GSTM2, GSTM3, GSTM4, GSTM5, GSTO1, GSTP1, GSTT1, GSTT2, GSTT2B, GSTT4, GSTZ1, GSX2, GTDC1, GTF2H5, GTF2I, GTPBP1, GTPBP3, GTSE1, GTSF1, GUCY1A1, GUCY1A2, GUCY1B1, GUCY1B2, GUK1, GULP1, GVINP1, GYG1, GYG2, GZF1, H1-8, HAAO, HABP4, HACE1, HAGH, HAP1, HAPSTR1, HARBI1, HARS1, HASPIN, HAT1, HAUS1, HAUS2, HAUS3, HAUS4, HAUS5, HAUS6
HAUS7, HAUS8, HAX1, HBS1L, HCFC1, HCFC1R1, HCFC2, HCK, HCLS1, HDAC10, HDAC2, HDAC3, HDAC4, HDAC5, HDAC6, HDAC7, HDAC8, HDGF, HDGFL2, HDLBP, HEATR5B, HEBP1, HEBP2, HECTD3, HECW1, HECW2, HELB, HELZ2, HENMT1, HEPACAM, HEPACAM2, HEPN1, HERC1, HERC2, HERC3, HERC4, HERC5, HERC6, HERV-K104, HERVK, HEXD, HEXIM1, HGS, HHEX, HHIP, HID1, HIF1A, HIF1AN, HIF3A, HIKESHI
HINT1, HINT3, HIP1, HIP1R, HIPK1, HIPK2, HIPK3, HIPK4, HIVEP1, HIVEP3, HK1, HK2, HKDC1, HLCS, HLTF, HMBOX1, HMBS, HMCN1, HMGB1, HMGB2, HMGB3, HMGCLL1, HMGCS1, HMGN1, HMGN2, HMMR, HNMT, HNRNPA1, HNRNPA1L2, HNRNPA2B1, HNRNPAB, HNRNPD, HNRNPDL, HNRNPK, HNRNPL, HNRNPR, HNRNPU, HOATZ, HOMER1, HOMER2, HOMER3, HOOK1, HOOK2, HOOK3, HOPX, HOXA9, HPCA, HPD, HPGD, HPGDS
HPRT1, HPS3, HPS5, HPS6, HRAS, HSCB, HSD17B1, HSD17B13, HSD17B14, HSF1, HSF2, HSF2BP, HSFX2, HSFY2, HSH2D, HSP90AA1, HSP90AA2P, HSP90AA4P, HSP90AA5P, HSP90AB1, HSP90AB2P, HSP90AB3P, HSP90AB4P, HSPA12A, HSPA14, HSPA1A, HSPA1B, HSPA2, HSPA4, HSPA4L, HSPA5, HSPA8, HSPA9, HSPB1, HSPB2, HSPB3, HSPB6, HSPB7, HSPB8, HSPB9, HSPBAP1, HSPH1, HTATIP2, HTRA1, HTT, HUS1, HUWE1, HYCC1, HYCC2, HYDIN
HYKK, HYLS1, HYPK, IARS1, IBTK, ICA1, ID1, ID2, IDE, IDH1, IDO1, IER2, IER5, IFI16, IFI35, IFI44, IFI44L, IFIH1, IFIT1, IFIT2, IFIT3, IFITM3, IFNGR2, IFNL4, IFT122, IFT140, IFT20, IFT27, IFT43, IFT46, IFT57, IFT80, IFT81, IFT88, IGBP1, IGF2BP1, IGF2BP2, IGF2BP3, IGFBP5, IGFN1, IGHMBP2, IK, IKBKB, IKBKE, IKBKG, IKZF1, IKZF3, IL10RA, IL15, IL16
IL17RD, IL17RE, IL18, IL1A, IL1B, IL1F10, IL1RAPL1, IL1RN, IL33, IL36A, IL36B, IL36G, IL36RN, IL37, ILDR1, ILF2, ILF3, ILK, ILKAP, ILRUN, IMPA1, IMPA2, IMPACT, IMPDH1, IMPDH2, INAVA, INCA1, INCENP, INF2, INKA1, INMT, INO80, INPP4A, INPP5B, INPP5D, INPP5E, INPP5J, INPP5K, INPPL1, INSC, INSM2, INTS11, INTS13, INTS2, INTS3, INTS4, INTS5, INTS7, INTS9, INTU
INVS, IP6K1, IP6K3, IPCEF1, IPO11, IPO13, IPO4, IPO5, IPO7, IPO8, IPO9, IPP, IPPK, IQCA1, IQCB1, IQCD, IQCG, IQCJ-SCHIP1, IQGAP1, IQSEC1, IQSEC2, IQSEC3, IQUB, IRAG1, IRAG2, IRAK1, IRAK1BP1, IRAK3, IRAK4, IREB2, IRF1, IRF2BP2, IRF3, IRF4, IRF5, IRF6, IRF7, IRF8, IRF9, IRS1, IRS2, ISCU, ISG15, ISG20, ISOC2, IST1, ISYNA1, ITCH, ITGB1BP1, ITGB3BP
ITK, ITPA, ITPKA, ITPKB, ITPKC, ITPR1, ITPRID2, ITSN1, ITSN2, IVL, IVNS1ABP, InSet4-G, JADE1, JAK2, JAK3, JAKMIP1, JMJD4, JMJD6, JMJD7, JMJD8, JMY, JOSD1, JOSD2, JPT1, JPT2, JTB, JUP, KALRN, KANK1, KANK2, KANK4, KANSL1, KANSL3, KARS1, KAT14, KAT2A, KAT2B, KAT5, KAT7, KATNA1, KATNAL1, KATNAL2, KATNB1, KATNBL1, KATNIP, KAZN, KBTBD13, KBTBD6, KBTBD7, KBTBD8
KCMF1, KCNA3, KCNAB1, KCNAB2, KCNAB3, KCNC3, KCNE3, KCNG3, KCNIP1, KCNIP3, KCNIP4, KCNN1, KCNN2, KCNN3, KCTD17, KCTD20, KCTD5, KCTD6, KCTD7, KDF1, KDM3A, KDR, KEAP1, KHDC3L, KHDC4, KHDRBS1, KHSRP, KIAA0513, KIAA0586, KIAA0753, KIAA1191, KIAA1217, KIF11, KIF12, KIF13A, KIF13B, KIF14, KIF15, KIF16B, KIF17, KIF18A, KIF18B, KIF19, KIF1A, KIF1B, KIF1C, KIF20A, KIF20B, KIF21A, KIF21B
KIF22, KIF23, KIF24, KIF25, KIF26A, KIF26B, KIF27, KIF2A, KIF2B, KIF2C, KIF3A, KIF3B, KIF3C, KIF4A, KIF4B, KIF5A, KIF5B, KIF5C, KIF6, KIF7, KIF9, KIFBP, KIFC1, KIFC2, KIFC3, KIN, KIT, KITLG, KIZ, KLC1, KLC2, KLC3, KLC4, KLF4, KLHDC1, KLHDC10, KLHDC3, KLHDC8B, KLHL1, KLHL10, KLHL14, KLHL2, KLHL20, KLHL21, KLHL22, KLHL24, KLHL3, KLHL4, KLHL40, KLHL41
KLHL42, KLHL5, KLHL7, KLK6, KLK8, KLKP1, KMT2E, KNL1, KNSTRN, KNTC1, KPNA1, KPNA2, KPNA3, KPNA4, KPNA5, KPNB1, KPRP, KRAS, KRIT1, KRR1, KRT1, KRT10, KRT14, KRT17, KRT18, KRT2, KRT20, KRT25, KRT27, KRT28, KRT5, KRT7, KRT71, KRT8, KSR1, KSR2, KY, KYAT1, KYNU, L1RE1, LACC1, LAGE3, LAMTOR5, LANCL1, LANCL2, LAP3, LARP1, LARP4, LARP4B, LARP6
LARS1, LAS1L, LASP1, LATS1, LATS2, LBH, LBR, LCA5, LCK, LCP1, LCP2, LDB3, LDHA, LDHAL6A, LDHB, LDHC, LDLRAP1, LECT2, LEMD2, LGALS1, LGALS13, LGALS3, LGALS7B, LGALS8, LGALS9, LGI1, LHPP, LIAT1, LIMA1, LIMCH1, LIMD1, LIMD2, LIMK1, LIMK2, LIMS3, LIN28A, LIN28B, LINC02914, LIPE, LITAF, LLGL1, LLGL2, LMCD1, LMLN, LMOD1, LMOD2, LMOD3, LNX1, LORICRIN, LOXL3
LPIN1, LPIN2, LPO, LPP, LPXN, LRAT, LRATD1, LRCH1, LRCH3, LRGUK, LRIG2, LRP1, LRP2BP, LRRC1, LRRC14, LRRC18, LRRC23, LRRC25, LRRC26, LRRC34, LRRC39, LRRC45, LRRC49, LRRC51, LRRC7, LRRCC1, LRRFIP1, LRRK1, LRRK2, LRSAM1, LRWD1, LSG1, LSM1, LSM12, LSM14A, LSM14B, LSM6, LTA4H, LTF, LTN1, LTV1, LURAP1, LUZP1, LUZP4, LXN, LY6K, LYAR, LYN, LYPD6, LYPLA1
LYPLA2, LYPLAL1, LYST, LZTFL1, LZTS1, LZTS2, LZTS3, M1AP, MAB21L2, MACC1, MACF1, MACIR, MAD1L1, MAD2L1, MAD2L1BP, MAD2L2, MADD, MAEA, MAEL, MAF1, MAFIP, MAGEA1, MAGEA11, MAGEB18, MAGEB4, MAGEC1, MAGEC2, MAGED1, MAGEE1, MAGEL2, MAGI2, MAGOH, MAK, MAL2, MALT1, MAN2C1, MAP10, MAP1A, MAP1B, MAP1LC3A, MAP1LC3B, MAP1LC3B2, MAP1LC3C, MAP1S, MAP2, MAP2K1, MAP2K2, MAP2K4, MAP2K6, MAP2K7
MAP3K11, MAP3K12, MAP3K13, MAP3K14, MAP3K2, MAP3K20, MAP3K4, MAP3K5, MAP3K7, MAP3K8, MAP4, MAP4K2, MAP4K4, MAP4K5, MAP6, MAP6D1, MAP7, MAP7D1, MAP7D2, MAP7D3, MAP9, MAPK1, MAPK10, MAPK11, MAPK12, MAPK14, MAPK15, MAPK3, MAPK4, MAPK6, MAPK7, MAPK8, MAPK8IP1, MAPK8IP2, MAPK8IP3, MAPK9, MAPKAP1, MAPKAPK2, MAPKAPK3, MAPKAPK5, MAPKBP1, MAPRE1, MAPRE2, MAPRE3, MAPT, MARCHF2, MARCHF7, MARCKS, MARCKSL1, MARK1
MARK2, MARK3, MARK4, MARS1, MARVELD1, MAST1, MAST2, MAST3, MAST4, MASTL, MATCAP1, MATK, MB, MBIP, MBLAC1, MBNL1, MBNL2, MBNL3, MBTPS2, MCC, MCF2, MCF2L, MCL1, MCM3AP, MCPH1, MCRIP1, MCRIP2, MCRS1, MCTS1, MCTS2, MDFI, MDFIC, MDH1, MDM1, MDM2, MDN1, ME1, MEAK7, MECOM, MECR, MED15, MED28, MEDAG, MEF2C, MEFV, MEIOB, MEIOC, MEIS2, MEOX1, METAP1